AMBN: pathway-derived functional interactions
Reactome functional interaction network. Organism: Homo sapiens.

- AMBN acts on and is acted on by [activation, catalysis, same complex, shared input] FAM20C.
- AMBN is acted on by [activation] FAM20A.